Possible Homo sapiens genes, matched automatically to the figure's text: SOD3, IL1B, TLR4, G6PD, NLRP3, SOD1

Caption: Proposed schematic representation of the signaling pathways involved in the redox regulation of inflammasome activation in G6PD-deficient cells. G6PD knockdown results in the reduced generation of pro-IL-1β and an impairment of the LPS-induced p38/MAPK-AP-1 pathway. IL-1β secretion is also reduced in G6PD-knockdown cells.
Paper: Impaired inflammasome activation and bacterial clearance in G6PD deficiency due to defective NOX/p38 MAPK/AP-1 redox signaling. Wei-Chen Yen, et al. Redox Biol. 2020 Jan;28:101363. PMC6854078, F8
Pathway figure: Proposed schematic representation of the signaling pathways involved in the redox regulation of inflammasome activation in G6PD-deficient cells
